Text mining of the figure suggests these Homo sapiens genes: S100A9, PARP11, PARP1, STAT3

Caption: Schematic diagram illustrating the mechanism by which S100A9 promotes resistance to anti-PD-1 immunotherapy in HCC. S100A9 directly interacts with PARP1 and promotes its degradation through the ubiquitin-proteasome pathway, resulting in enhanced phosphorylation of STAT3 at Tyr705 and subsequent transcriptional upregulation of PD–L1. This signaling cascade contributes to immune evasion and resistance to anti-PD-1 therapy. Notably, pharmacological inhibition of S100A9 with Tasquinimod significantly enhances the efficacy of anti-PD-1 treatment in HCC. (Figure created using BioRender.com)
Paper: S100A9 promotes resistance to anti-PD-1 immunotherapy in hepatocellular carcinoma by degrading PARP1 and activating the STAT3/PD-L1 pathway. Xianwei Zhou, et al. Cell Oncol (Dordr). 2025 Oct;48(5). PMC12528344, F6
Pathway figure: Schematic diagram illustrating the mechanism by which S100A9 promotes resistance to anti-PD-1 immunotherapy in HCC
